Curated chemical-gene interactions, Comparative Toxicogenomics Database
Organism: Mus musculus

The compound affects the expression of mRNA:
- Fos (PMID 10432116)

Interactions in context:
- the compound inhibits the reaction [N-n-propylnorapomorphine binds to DRD2 protein] (PMID 10432116)
- DRD3 results in increased susceptibility to the compound (PMID 10432116, 11249586)
- the compound promotes the reaction [2,3,4,5-Tetrahydro-7,8-dihydroxy-1-phenyl-1H-3-benzazepine results in increased expression of FOS mRNA] (PMID 10432116)

Compound: BP 897 (MeSH C120565)
